# GlcC - Pseudomonadaceae

Organism: Pseudomonadaceae
Source: RegPrecise 3
Regulator type: Transcription factor
Regulation mode: activator (repressor)
Genomes: Azotobacter vinelandii AvOP (6 genes); Pseudomonas putida KT2440 (5 genes); Pseudomonas aeruginosa PAO1 (5 genes); Pseudomonas fluorescens Pf-5 (5 genes); Pseudomonas stutzeri A1501 (6 genes); Pseudomonas mendocina ymp (6 genes)
Most common sites: AGCTGGTCATACCAGTT, TCATGGTCCTACCAGTT, AACTGGTAGGACCATGA, AACTGGTATGACCAGCT, GACTGGTCCTACCAGTT, AAGTGGTCCTACCAGCA

Regulated gene orthologs, most conserved first:
- glcC (Glycolate utilization operon transcriptional activator GlcC): 6 of 6 genomes (Avin_43340, PP3744, PA5356, PFL_2270, PST_0430, Pmen_0204)
- glcD (Glycolate dehydrogenase (EC 1.1.99.14), subunit GlcD): 6 of 6 genomes (Avin_43330, PP3745, PA5355, PFL_2269, PST_0431, Pmen_0203)
- glcE (Glycolate dehydrogenase (EC 1.1.99.14), FAD-binding subunit GlcE): 6 of 6 genomes (Avin_43320, PP3746, PA5354, PFL_2268, PST_0432, Pmen_0202)
- glcF (Glycolate dehydrogenase (EC 1.1.99.14), iron-sulfur subunit GlcF): 6 of 6 genomes (Avin_43310, PP3747, PA5353, PFL_2267, PST_0433, Pmen_0201)
- glcG (Hypothetical protein GlcG in glycolate utilization operon): 6 of 6 genomes (Avin_43300, PP3748, PA5352, PFL_2266, PST_0434, Pmen_0200)
- glcB (Malate synthase G (EC 2.3.3.9)): 3 of 6 genomes (Avin_43290, PST_0435, Pmen_0199)

Biological process: Glycolate utilization
Effector: Glycolate
Regulator family: GntR/Others
